XAF1 prevents hyperproduction of type I interferon by targeting IRF7 (Human)
Organism: Homo sapiens
Type: Gene Ontology causal activity model
Gene products: CUL3, IRF7, KLHL22, RBX1, XAF1, XIAP

Activities:
1. molecular sequestering activity, enabled by XAF1 [direct assay: PMID 36394357]
   input: XIAP [PMID 36394357]
   occurs in: cytoplasm [PMID 36394357]
   part of: negative regulation of type I interferon production [PMID 36394357]
   directly negatively regulates (-) step 2 (XIAP ubiquitin protein ligase activity) [direct assay: PMID 36394357]
2. ubiquitin protein ligase activity, enabled by XIAP [direct assay: PMID 36394357]
   input: KLHL22 [PMID 36394357]
   occurs in: cytoplasm [PMID 36394357]
   part of: positive regulation of type I interferon production [PMID 36394357]
   removes input for (-) step 3 (CUL3 ubiquitin ligase complex scaffold activity) [direct assay: PMID 36394357]
3. ubiquitin ligase complex scaffold activity, enabled by CUL3 [direct assay: PMID 36394357]
   input: RBX1 [PMID 36394357]; KLHL22 [PMID 36394357]
   occurs in: cytoplasm [PMID 28395323]
   part of: ubiquitin-dependent protein catabolic process (part of negative regulation of type I interferon production) [PMID 27561354]
   directly positively regulates (+) step 4 (KLHL22 ubiquitin-like ligase-substrate adaptor activity) [direct assay: PMID 36394357]
4. ubiquitin-like ligase-substrate adaptor activity, enabled by KLHL22 [direct assay: PMID 36394357]
   input: IRF7 [PMID 36394357]
   occurs in: cytoplasm [PMID 36394357]
   part of: negative regulation of type I interferon production (part of ubiquitin-dependent protein catabolic process) [PMID 36394357]
   provides input for step 5 (RBX1 ubiquitin protein ligase activity) [direct assay: PMID 36394357]
5. ubiquitin protein ligase activity, enabled by RBX1 [direct assay: PMID 17636018]
   input: IRF7 [PMID 36394357]
   occurs in: cytoplasm [PMID 36394357]
   part of: ubiquitin-dependent protein catabolic process (part of negative regulation of type I interferon production) [PMID 17636018]
   directly negatively regulates (-) step 6 (IRF7 DNA-binding transcription factor activity, RNA polymerase II-specific) [direct assay: PMID 17636018]
6. DNA-binding transcription factor activity, RNA polymerase II-specific, enabled by IRF7 [direct assay: PMID 17404045]
   occurs in: nucleus [PMID 22065573]
   part of: positive regulation of type I interferon production [PMID 17404045]